MNXR109921: R05891

Reaction: Protoemetine = deacetylisoipecoside
Not balanced or not checked.
Compounds:
- Protoemetine (MNXM1108079; chebi:8589), C19H27NO3, charge 0, SMILES CC[C@H]1CN2CCC3=C(C=C(OC)C(OC)=C3)[C@@H]2C[C@@H]1CC=O
- deacetylisoipecoside (MNXM3253; chebi:58091), C25H34NO11, charge 1, SMILES C=C[C@H]1[C@H](O[C@@H]2O[C@H](CO)[C@@H](O)[C@H](O)[C@H]2O)OC=C(C(=O)OC)[C@H]1C[C@@H]1[NH2+]CCC2=C1C=C(O)C(O)=C2

The same reaction in each source database:
- ModelSEED rxn04120 (R05891): Deacetylisoipecoside = Protoemetine
